MNXR154394: R 3 Hydroxyacid Acyl CoA Synthetase C70

Reaction: 3 hydroxyheptanoic acid (MNXM1092445) + ATP (MNXM3) + CoA (MNXM727276) = 3 Hydroxyheptanoyl CoA (MNXM1092446) + diphosphate (MNXM11) + AMP (MNXM728294)
Not balanced or not checked.
Compounds:
- 3 hydroxyheptanoic acid (MNXM1092445; biggM:R_3hhpa)
- ATP (MNXM3; chebi:30616), C10H12N5O13P3, charge -4, SMILES NC1=NC=NC2=C1N=CN2[C@@H]1O[C@H](COP(=O)([O-])OP(=O)([O-])OP(=O)([O-])[O-])[C@@H](O)[C@H]1O
- CoA (MNXM727276; chebi:57287), C21H32N7O16P3S, charge -4, SMILES CC(C)(COP(=O)([O-])OP(=O)([O-])OC[C@H]1O[C@@H](N2C=NC3=C2N=CN=C3N)[C@H](O)[C@@H]1OP(=O)([O-])[O-])[C@@H](O)C(=O)NCCC(=O)NCCS
- 3 Hydroxyheptanoyl CoA (MNXM1092446; biggM:R_3hhpcoa)
- diphosphate (MNXM11; chebi:33019), HO7P2, charge -3, SMILES [H]OP(=O)([O-])OP(=O)([O-])[O-]
- AMP (MNXM728294; chebi:456215), C10H12N5O7P, charge -2, SMILES NC1=NC=NC2=C1N=CN2[C@@H]1O[C@H](COP(=O)([O-])[O-])[C@@H](O)[C@H]1O

The same reaction in each source database:
- BiGG ACSPHAC70 (R 3 Hydroxyacid Acyl CoA Synthetase C70): AMP C10H12N5O7P + Diphosphate + 3 Hydroxyheptanoyl CoA = ATP C10H12N5O13P3 + Coenzyme A + 3 hydroxyheptanoic acid
